A KEGG ortholog group

## Functional classification
  KEGG Orthology (KO) > Brite Hierarchies > Protein families: signaling and cellular processes > Domain-containing proteins not elsewhere classified
  Domain-containing proteins not elsewhere classified > EF-hand domain-containing proteins > Other EF-hand domain-containing proteins

The ortholog described above: secretagogin
KEGG ortholog K23928
Symbol: SCGN

## Genes in model organisms
  Homo sapiens (human): SCGN
  Mus musculus (house mouse): Scgn
  Rattus norvegicus (rat): Scgn
  Danio rerio (zebrafish): scgn

## References
  Wagner L et al. Cloning and expression of secretagogin, a novel neuroendocrine- and pancreatic islet of Langerhans-specific Ca2+-binding protein. J Biol Chem 275:24740-51 (2000) doi:10.1074/jbc.M001974200
